A lipid-related gene of Arabidopsis thaliana (LIPID MAPS Proteome Database).

EC Number: 2.7.1.91
Catalytic Activity: ATP + sphinganine = ADP + sphinganine 1- phosphate. {ECO:0000269 PubMed:21330371}.
Catalytic Activity: ATP + sphingosine = ADP + sphingosine 1- phosphate. {ECO:0000269 PubMed:21330371}.
Cofactor: Name=Mg(2+); Xref=ChEBI:CHEBI:18420;
Disruption Phenotype: No visible phenotype under normal growth conditions. {ECO:0000269 PubMed:22275366}.
Enzyme Regulation: Activated by phosphatidic acid (PA). Binding with PA stimulates the activity by promoting the binding of substrate to the catalytic site.
Function: Involved in the production of sphingolipid metabolites. Phosphorylates sphingosine and various l sphingoid long-chain base (LCB) products, such as phytosphingosine (PHS, 4- hydroxysphinganine), 4-hydroxy-8-sphingenine, 4,8-sphingadienine and D-erythro-dihydrosphingosine, but has a very few activity toward D,L-threo- dihydrosphingosine. Is required for abscisic acid (ABA) signaling that mediates stomatal closure, inhibition of seed germination and root elongation. May function upstream of PLDALPHA1 and phosphatidic acid (PA) in an amplification response to ABA that mediates stomatal closure. {ECO:0000269 PubMed:21330371, ECO:0000269 PubMed:22275366}.
Similarity: Contains 1 DAGKc domain. {ECO:0000255 PROSITE- ProRule:PRU00783}.
Subcellular Location: Vacuole membrane {ECO:0000305 PubMed:21330371}; Peripheral membrane protein {ECO:0000305 PubMed:21330371}. Note=Associated with the tonoplast.
Tissue Specificity: Hihgly expressed in flowers and siliques and at lower levels in roots, leaves and stems. {ECO:0000269 PubMed:21330371}.
KEGG pathways: Sphingolipid metabolism
Reactome pathways: Association of TriC/CCT with target proteins during biosynthesis; Sphingolipid de novo biosynthesis
GO function: ATP binding (IEA); diacylglycerol kinase activity (IEA); NAD+ kinase activity (IEA); sphinganine kinase activity (IDA)
GO process: cellular response to abscisic acid stimulus (IMP); lipid phosphorylation (IDA); protein kinase C-activating G-protein coupled receptor signaling pathway (IEA); response to stress (IEA); sphingolipid metabolic process (IDA)
GO component: plant-type vacuole membrane (IDA)
Domains: ATP-NAD kinase-like domain; Diacylglycerol kinase, catalytic domain

This is AT4G21534, Diacylglycerol kinase family protein (Arabidopsis thaliana).